Mfsd8, Pfkfb3 mouse PMID:35087090
Organism: Mus musculus
Type: Gene Ontology causal activity model
Gene products: Mfsd8, Pfkfb3

Activities:
1. activity of Mfsd8 [mutant phenotype: PMID 35087090]
   occurs in: neuron [PMID 35087090]
   is causally upstream of or within reactive oxygen species metabolic process [mutant phenotype: PMID 35087090]
2. activity of Mfsd8 [mutant phenotype: PMID 35087090]
   occurs in: neuron [PMID 35087090]
   is causally upstream of or within regulation of catalytic activity [mutant phenotype: PMID 35087090]
3. activity of Mfsd8 [mutant phenotype: PMID 35087090]
   occurs in: neuron [PMID 35087090]
   is causally upstream of or within protein stabilization [mutant phenotype: PMID 35087090]
4. activity of Pfkfb3 [mutant phenotype: PMID 35087090]
   occurs in: neuron [PMID 35087090]
   is causally upstream of or within glycolytic process [mutant phenotype: PMID 35087090]
5. activity of Mfsd8 [mutant phenotype: PMID 35087090]
   occurs in: neuron [PMID 35087090]
   is causally upstream of or within apoptotic process [mutant phenotype: PMID 35087090]
6. activity of Pfkfb3 [mutant phenotype: PMID 35087090]
   occurs in: neuron [PMID 35087090]
   is causally upstream of or within apoptotic process [mutant phenotype: PMID 35087090]
7. activity of Mfsd8 [mutant phenotype: PMID 35087090]
   occurs in: neuron [PMID 35087090]
   is causally upstream of or within cellular respiration [mutant phenotype: PMID 35087090]
8. activity of Pfkfb3 [mutant phenotype: PMID 35087090]
   occurs in: cerebral cortex [PMID 35087090]
   is causally upstream of or within glial cell differentiation [mutant phenotype: PMID 35087090]
9. activity of Mfsd8 [mutant phenotype: PMID 35087090]
   is causally upstream of or within autophagy [mutant phenotype: PMID 35087090]
10. activity of Mfsd8 [mutant phenotype: PMID 35087090]
   is causally upstream of or within mitochondrion organization [mutant phenotype: PMID 35087090]
11. activity of Mfsd8 [mutant phenotype: PMID 35087090]
   is causally upstream of or within cellular respiration [mutant phenotype: PMID 35087090]
12. activity of Pfkfb3 [mutant phenotype: PMID 35087090]
   is causally upstream of or within motor behavior [mutant phenotype: PMID 35087090]